CWC27 (Homo sapiens): relations recorded in Comparative Toxicogenomics Database
This database curates links between chemicals and genes. Its gene-to-gene pairs are inferred by rule, often only because both genes are linked to the same chemical, so the cited papers may not show a direct effect.

CWC27 has its expression controlled by INS [PMID 28628672].
CWC27 has its state changed by AQP7 [PMID 11972053, 32406909]; AQP9 [PMID 11972053, 19341753, 32406909]; AS3MT [PMID 28537708, 32406909]; CTSL [PMID 23968587, 32406909]; GSTO1 [PMID 16930657, 32406909]; PNP [PMID 12928150, 19248796, 32406909]; SLCO1B1 [PMID 16479312, 32406909].
CWC27 is affected by 17beta-estradiol [PMID 19167446]; 17beta-hydroxy-17-methylestra-4,9,11-trien-3-one [PMID 17010196]; 2-methylcholine [PMID 21179406]; 3-isobutyl-1-methyl-7H-xanthine [PMID 28628672]; 4,4'-sulfonyldiphenol [PMID 31601247]; FR900359 [PMID 37730182]; Lactic Acid [PMID 30851411]; T-2 toxin [PMID 31863870]; aflatoxin B1 [PMID 27153756]; aristolochic acid A [PMID 33212167]; arsenite(3-) [PMID 32406909]; benzo[a]pyrene [PMID 19770486, 20064835, 20106945, 21632981, 22316170, 26238291]; benzo[a]pyrene diol epoxide I [PMID 26238291]; bisphenol F [PMID 28628672]; cisplatin [PMID 19561079, 27392435]; cyclosporin A [PMID 20106945]; cylindrospermopsin [PMID 24921660]; dexamethasone [PMID 28628672]; dicrotophos [PMID 28302478]; indometacin [PMID 28628672]; ivermectin [PMID 32959892]; paracetamol [PMID 21420995, 33387578]; perfluorooctane-1-sulfonic acid [PMID 27153767]; valproic acid [PMID 23179753, 29154799].
CWC27 is in a complex with G3BP1.